AFT1 (SGD:S000003039)
GO-CAM causal activity model. Organism: Saccharomyces cerevisiae S288C.

Annotated activities:
- AFT1 has DNA-binding transcription factor activity, RNA polymerase II-specific [direct assay: PMID 27402848]
- AFT1 has cis-regulatory region sequence-specific DNA binding [direct assay: PMID 8670839]
- AFT1 has kinetochore binding [direct assay: PMID 16172405]
- AFT1 acts in establishment of mitotic sister chromatid cohesion [mutant phenotype: PMID 22157760]
- AFT1 acts in positive regulation of transcription by RNA polymerase II (part of cellular response to iron ion starvation) [mutant phenotype: PMID 12095998, PMID 7720713]
- AFT1 acts in chromosome segregation [mutant phenotype: PMID 16172405]
- AFT1 acts in positive regulation of transcription by RNA polymerase II [direct assay: PMID 14739928]
- AFT1 acts in positive regulation of transcription by RNA polymerase II (input FET4) [mutant phenotype: PMID 12095998]
- AFT1 acts in meiotic chromosome segregation [mutant phenotype: PMID 22157760]
- AFT1 acts in cardiolipin metabolic process [mutant phenotype: PMID 27402848]
- AFT1 acts in negative regulation of transcription by RNA polymerase II (input DDL1) [mutant phenotype: PMID 27402848]
- AFT1 acts in positive regulation of iron ion transport [mutant phenotype: PMID 7720713]
- AFT1 has zinc ion binding [automatically integrated combinatorial: PMID 30358795]
Other statements:
- AFT1 (located in cytoplasm) [direct assay: PMID 11877447]
- AFT1 (located in nucleus) [direct assay: PMID 11877447]